MNXR199179: (+)-exo-beta-bergamotene,[reduced NADPH---hemoprotein reductase] oxidoreductase (5-dehydro-6-demethoxyfumagillol-producing)

Reaction: 5-dehydro-6-demethoxyfumagillol (MNXM1378287) + 2 [Oxidized NADPH---hemoprotein reductase] (MNXM729103) + 3 H2O (WATER) = (+)-exo-beta-bergamotene (MNXM30107) + 2 [Reduced NADPH---hemoprotein reductase] (MNXM728239) + 3 O2 (MNXM735438)
Not balanced or not checked.
Compounds:
- 5-dehydro-6-demethoxyfumagillol (MNXM1378287; chebi:193517), C15H22O3, charge 0, SMILES CC(C)=CC[C@H]1O[C@]1(C)[C@H]1CC(=O)CC[C@]12CO2
- [Oxidized NADPH---hemoprotein reductase] (MNXM729103; keggC:C03161)
- H2O (WATER; mnx:WATER), H2O, charge 0, SMILES [H]O[H]
- (+)-exo-beta-bergamotene (MNXM30107; chebi:193166), C15H24, charge 0, SMILES C=C1CC[C@H]2C[C@@H]1[C@]2(C)CCC=C(C)C
- [Reduced NADPH---hemoprotein reductase] (MNXM728239; keggC:C03024)
- O2 (MNXM735438; chebi:15379), O2, charge 0, SMILES O=O
EC numbers: 1.14.14.184 (5-dehydro-6-demethoxyfumagillol synthase)

The same reaction in each source database:
- KEGG R13117 ((+)-exo-beta-bergamotene,[reduced NADPH---hemoprotein reductase] oxidoreductase (5-dehydro-6-demethoxyfumagillol-producing)): (+)-exo-beta-Bergamotene + 2 [Reduced NADPH---hemoprotein reductase] + 3 Oxygen <=> 5-Dehydro-6-demethoxyfumagillol + 2 [Oxidized NADPH---hemoprotein reductase] + 3 H2O
